YbaL regulon
Bacillus subtilis 168, DBTBS 4.1

Factor type: Mrp family
Positions: relative to the transcription start

Repressed targets (1):
- hpr: Ogura M, et al. (2004): DB NB RG
